Organism: Escherichia coli K-12 MG1655
Source: RegulonDB 14.5
Location: 961201-964112, forward strand
Promoter sequences: the transcription start is the capital letter

Genes in order:
1. cmk (b0910): cytidylate kinase
2. rpsA (b0911): 30S ribosomal subunit protein S1
3. ihfB (b0912): integration host factor subunit β

Transcription units:
- ihfB, from promoter ihfBp2 (sigma38), start -79 from ihfB, sequence tttattccgaagtttgttgagtttacttgacagattgcaggtttcgtcctgtaatcaagcActaagggcggctacggccgc; repressed by IHF; ends at a mapped terminator. Strong evidence, PMID 7715442, 8973312.
- ihfB, from promoter ihfBp (sigma70), start -79 from ihfB, sequence tttattccgaagtttgttgagtttacttgacagattgcaggtttcgtcctgtaatcaagcActaagggcggctacggccgc; repressed by IHF; ends at a mapped terminator. Strong evidence, PMID 7715442, 8973312.
- cmk, rpsA, from promoter cmkp (sigma70), start -36 from cmk, sequence aaactggtttttgcacacaacgttaacgatttgtggcgtcggcgcgtataatgcgcgcggTtatgttaacggtacgcctgt; ends at a mapped terminator. Strong evidence, PMID 7836281, 6384724, 12754220.
- rpsA, ihfB, from promoter rpsAp1 (sigma70), start -278 from rpsA, sequence gaacgtgcgcatcgccgcatgctacagttgcaggagaagggctttagtgttaactttgagCgccttttggccgagatcaaa; repressed by DksA-ppGpp; ends at a mapped terminator. Strong evidence, PMID 8973312, 28347827, 12754220.
- rpsA, ihfB, from promoter rpsAp3 (sigma70), start -136 from rpsA, sequence tagtgttggattccaccaccttaagcattgagcaagtgattgaaaaagcgctacaatacgCgcgccagaaattggctctcg; repressed by DksA-ppGpp; ends at a mapped terminator. Strong evidence, PMID 8973312, 28347827, 12754220.

Operon: rpsA-ihfB
